Caption: (a) Structure of monomer 1­(R, S) and illustration of previous work related to monomer 1: solvent-dependent pathway complexity and the reversed Cotton effect in supramolecular chirality. (b) Solvent fraction-induced pathway complexity and the formed two aggregates in the DCE/HE solvent system. (c) Monomer structures of two monomers and the illustration of homochiral aggregation and temperature-dependent chirality reversal phenomena
Paper: Chirality
Evolution in Supramolecular Polymers: Homochiral
Aggregation and Temperature-Dependent Chirality Reversal. Haotian Ma, et al. ACS Polym Au. 2025 Dec 27;6(1). PMC12903427, F1
Pathway figure: Structure of monomer 1­(R, S) and illustration of previous work related to monomer 1: solvent-dependent pathway complexity and the reversed Cotton effect in supramolecular chirality
